Excitatory Amino Acid Agents
Rattus norvegicus, Comparative Toxicogenomics Database, MeSH D018683

Excitatory Amino Acid Agents results in increased expression of protein:
- Bcl2 (PMID 21858143)

Excitatory Amino Acid Agents results in increased cleavage of protein:
- Bid (PMID 21858143)

Excitatory Amino Acid Agents results in increased expression of mRNA:
- Bid (PMID 21858143)

Excitatory Amino Acid Agents results in increased activity of protein:
- Casp3 (PMID 21858143)

Excitatory Amino Acid Agents results in increased metabolism of protein:
- Map2 (PMID 10428068)

Interactions in context:
- Dizocilpine Maleate inhibits the reaction [Excitatory Amino Acid Agents promotes the reaction [CAMK2A protein binds to DRD3 protein]] (PMID 19217379)
- Excitatory Amino Acid Agents promotes the reaction [CAMK2A protein binds to DRD3 protein] (PMID 19217379)
- KN 93 inhibits the reaction [Excitatory Amino Acid Agents promotes the reaction [CAMK2A protein binds to DRD3 protein]] (PMID 19217379)
- [Excitatory Amino Acid Agents co-treated with 2-(2-amino-3-methoxyphenyl)-4H-1-benzopyran-4-one] results in increased activity of CASP3 protein (PMID 21858143)
- Cocaine affects the reaction [CRH protein affects the secretion of Excitatory Amino Acid Agents] (PMID 15930388)
- Excitatory Amino Acid Agents promotes the reaction [GCLC protein results in increased chemical synthesis of gamma-glutamylcysteine] (PMID 15115889)
- Calcium affects the reaction [KNG1 protein results in increased secretion of Excitatory Amino Acid Agents] (PMID 8592139)
- KNG1 protein results in increased secretion of Excitatory Amino Acid Agents (PMID 8592139)
- aluminum sulfate inhibits the reaction [Excitatory Amino Acid Agents results in increased metabolism of MAP2 protein] (PMID 10428068)
- Excitatory Amino Acid Agents results in increased phosphorylation of and results in increased activity of MAPK1 protein (PMID 21858143)
- Excitatory Amino Acid Agents results in increased phosphorylation of and results in increased activity of MAPK3 protein (PMID 21858143)
- bafilomycin A1 inhibits the reaction [SLC17A7 protein results in increased uptake of Excitatory Amino Acid Agents] (PMID 15860731)
- SLC17A7 protein results in increased uptake of Excitatory Amino Acid Agents (PMID 15860731)
- SLC30A3 protein promotes the reaction [SLC17A7 protein results in increased uptake of Excitatory Amino Acid Agents] (PMID 15860731)
- Valinomycin inhibits the reaction [SLC17A7 protein results in increased uptake of Excitatory Amino Acid Agents] (PMID 15860731)
- SLC1A1 protein results in increased transport of Excitatory Amino Acid Agents (PMID 21688266)
- Butylated Hydroxytoluene inhibits the reaction [TNF protein results in decreased uptake of Excitatory Amino Acid Agents] (PMID 15713255)
- TNF protein results in decreased uptake of Excitatory Amino Acid Agents (PMID 15713255)

Effects on cell and tissue processes:
- Excitatory Amino Acid Agents inhibits the reaction [Azathioprine results in increased cell death], in Hepatocytes, Cells, Cultured (PMID 11738103)
- (3-aminopropyl)(n-butyl)phosphinic acid inhibits the reaction [Baclofen inhibits the reaction [Excitatory Amino Acid Agents affects excitatory postsynaptic potential]], in Supraoptic Nucleus (PMID 8871228)
- Baclofen inhibits the reaction [Excitatory Amino Acid Agents affects excitatory postsynaptic potential], in Supraoptic Nucleus (PMID 8871228)
- Excitatory Amino Acid Agents affects excitatory postsynaptic potential, in Supraoptic Nucleus (PMID 8871228)
- saclofen inhibits the reaction [Baclofen inhibits the reaction [Excitatory Amino Acid Agents affects excitatory postsynaptic potential]], in Supraoptic Nucleus (PMID 8871228)
